Ligand: T0901317
Type: synthetic organic

Targets:
1. Liver X receptor-α [NR1H3] (agonist; pEC50 7.3; human; PMID 11090131)
2. Liver X receptor-β [NR1H2] (agonist; pEC50 7.3; human; PMID 11090131)
3. RAR-related orphan receptor-α [RORA] (agonist, inverse agonist; pKi 6.9; human; PMID 19887649)
4. RAR-related orphan receptor-γ [RORC] (agonist, inverse agonist; pKi 7.3; human; PMID 19887649)